MNXR162277: Transport of L-Palmitoylcarnitine

Reaction: Na(+) [side 1] + O-hexadecanoyl-(R)-carnitine [side 1] = Na(+) [side 2] + O-hexadecanoyl-(R)-carnitine [side 2]
Mass and charge balanced. Transport between compartments.
Compounds:
- Na(+) (MNXM27; chebi:29101), Na, charge 1, SMILES [Na+]
- O-hexadecanoyl-(R)-carnitine (MNXM730425; chebi:17490), C23H45NO4, charge 0, SMILES CCCCCCCCCCCCCCCC(=O)O[C@H](CC(=O)[O-])C[N+](C)(C)C

The same reaction in each source database:
- BiGG PMTCRNte (Transport of L-Palmitoylcarnitine): Sodium [extracellular] + L-Palmitoylcarnitine [extracellular] = Sodium [cytosol] + L-Palmitoylcarnitine [cytosol]
- VMH HDCECRNte: Sodium [cytosol] + Hexadecenoyl carnitine [cytosol] => Sodium [extracellular] + Hexadecenoyl carnitine [extracellular]
- VMH PMTCRNte: Sodium [cytosol] + L-palmitoylcarnitine [cytosol] => Sodium [extracellular] + L-palmitoylcarnitine [extracellular]
